MNXR197938: reaction in the MetaNetX namespace

Reaction: 2-hydroxy-3-carboxy-6-oxo-7-methylocta-2,4-dienoate (MNXM1371585) + H(+) (MNXM1) = 2,3-dihydroxy-p-cumate (MNXM2316) + O2 (MNXM735438)
Mass and charge balanced.
EC numbers: 1.13.11.M5

The same reaction in each source database:
- MetaCyc RXN-666: 2,3-dihydroxy-p-cumate + dioxygen => 2-hydroxy-3-carboxy-6-oxo-7-methylocta-2,4-dienoate + H+
